CNIH2 (Homo sapiens): relations recorded in Comparative Toxicogenomics Database

CNIH2 is affected by 2,3,7,8-tetrachlorodibenzodioxine [PMID 29704546]; Arsenic [PMID 25304211]; BKM120 [PMID 36139627]; CH-223191 [PMID 29704546]; Resveratrol [PMID 23557933]; aldehyde [PMID 25014914]; aristolochic acid A [PMID 33212167]; atrazine [PMID 18585445]; benzo[a]pyrene [PMID 27901495]; calcitriol [PMID 21592394]; cannabidiol [PMID 33244087]; cytarabine [PMID 21198554]; ozone [PMID 35430440]; propanal [PMID 26079696]; sotorasib [PMID 36139627]; sulforaphane [PMID 31838189]; sunitinib [PMID 31533062]; testosterone [PMID 21592394]; trametinib [PMID 36139627]; tris(2-butoxyethyl) phosphate [PMID 29024780]; valproic acid [PMID 29154799].